Organism: Homo sapiens

Steps, following the curated links (steps without a link are placed after those that make their inputs):

(1) RAC2 GEFs activate RAC2
Equation: GTP [cytosol] + RAC2:GDP [plasma membrane] → RAC2:GTP [plasma membrane] + GDP [cytosol]
Enzyme or catalyst: RAC2 GEFs [cytosol], guanyl-nucleotide exchange factor activity
The following guanine nucleotide exchange factors (GEFs) were shown to bind RAC2 and catalyze GDP to GTP exchange on RAC2, resulting in formation of the active RAC2:GTP complex:
ABR (Chuang et al. 1995)
BCR (Chuang et al. 1995)
DEF6 (Mavrakis et al. 2004)
DOCK2 (Sai et al. 2008; Kwofie and Skowronski 2008 )
MCF2 (Jaiswal et al. 2013)
PREX1 (Welch et al. 2005; Dong et al. 2005; Barber et al. 2007; Jaiswal et al. 2013)
TIAM1 (Haeusler et al. 2003; Niebel et al. 2013; Jaiswal et al. 2013)
TRIO (Newsome et al. 2000; Hakeda-Suzuki et al. 2002; Jaiswal et al. 2013)
VAV1 (Ming et al. 2007; Miletic et al. 2007; Yin et al. 2011)
VAV2 (Arana et al. 2008; Jaiswal et al. 2013)
VAV3 (Flannagan et al. 2014)
The following GEFs are annotated as candidate RAC2 GEFs since they were shown to bind RAC2, but their ability to activate RAC2 has not been tested:
DOCK1 (Kwofie and Skowronski 2008)
DOCK3 (Kwofie and Skowronski 2008)
DOCK4 (Kwofie and Skowronski 2008)
DOCK10 (Ruiz-Lafuente et al. 2015)
SWAP70 (Sivalenka and Jessberger 2004)
The following RHO GEFs do not act on RAC2:
ARHGEF1 (Jaiswal et al. 2013)
ARHGEF11 (Jaiswal et al. 2013)
ARHGEF12 (Jaiswal et al. 2013)
ARHGEF28 (Jaiswal et al. 2013)
ARHGEF4 (Gotthardt and Ahmadian 2007; Jaiswal et al. 2013)
ARHGEF9 (Jaiswal et al. 2013)
DNMBP (Jaiswal et al. 2013)
DOCK9: (Kwofie and Skowronski 2008)
DOCK11 (Ruiz-Lafuente et al. 2015)
ITSN1 (Jaiswal et al. 2013)
MCF2L (Jaiswal et al. 2013)
PLEKHG5 (De Toledo et al. 2001)
Where:
  RAC2:GDP = complex of Rac2, GDP
  RAC2:GTP = complex of Rac2, GTP
  RAC2 GEFs = any of ABR, Bcr, DEF6, DOCK2, MCF2, PREX1, Tiam1, TRIO, VAV1, VAV2, VAV3, DOCK1, DOCK3, DOCK4, DOCK10, SWAP70
Evidence (PubMed): 16243036, 7479768, 18662984, 17060455, 15542837, 25862245, 15023524, 16243035, 14675773, 18191593, 17698854, 24623723, 17158234, 10847683, 18056264, 23255595, 21151158, 11919634, 23757206, 17214551, 11704860
Next: step 8, step 6, step 4, step 2, step 10

(2) RAC2 translocates to the mitochondrial membrane
Equation: RAC2:GTP [plasma membrane] → RAC2:GTP [mitochondrial outer membrane]
Based on its association with several mitochondrial outer membrane proteins and on mitochondrial defects observed in RAC2 deficient cells, RAC2 can likely localize to the mitochondrial outer membrane (Capala et al. 2015).
Evidence (PubMed): 26016997
Next: step 3

(3) RAC2 binds effectors at the mitochondrial outer membrane
Equation: RAC2 mitochondrial effectors + RAC2:GTP → RAC2:GTP:RAC2 mitochondrial effectors
Location: mitochondrial outer membrane
RAC2 interacts with several effectors localized at the mitochondrial outer membrane. Since RAC2 localization at the mitochondrial outer membrane and its association with mitochondrial proteins has not been fully established, these effectors are annotated as candidates:
ARMCX3 (Bagci et al. 2020)
MTX1 (Capala et al. 2015)
SAMM50 (Capala et al. 2015)
Where:
  RAC2 mitochondrial effectors = any of ARMCX3, MTX1, SAMM50
  RAC2:GTP:RAC2 mitochondrial effectors = complex of RAC2 mitochondrial effectors, RAC2:GTP
Evidence (PubMed): 31871319, 26016997

(4) RAC2 GAPs stimulate RAC2 GTPase activity
Equation: RAC2:GTP [plasma membrane] + H2O [cytosol] → RAC2:GDP [plasma membrane] + Pi [cytosol]
Enzyme or catalyst: RAC2 GAPs [cytosol], GTPase activator activity
The following GTPase -activating proteins (GAPs) were shown to bind RAC2 and stimulate its GTPase activity, resulting in GTP to GDP hydrolysis and conversion of the active RAC2:GTP complex into the inactive RAC2:GDP complex (the high throughput study by Bagci et al. 2020 is cited as supporting evidence, because it examined binding of GAPs to constitutively active RAC2 mutant but did not examine GAP-mediated activation of RAC2 GTPase activity):
ARHGAP1 (Amin et al. 2016; supported by Bagci et al. 2020)
ARHGAP26 (Amin et al. 2016)
ARHGAP35 (Amin et al. 2016; Bagci et al. 2020)
The following GAPs, annotated as candidate RAC2 GAPs, were shown to bind RAC2 and stimulate its GTPase activity in some but not all studies or were shown to bind to constitutively active RAC2 mutant (Bagci et al. 2020) but their ability to activate RAC2 GTPase activity has not been tested:
ABR (Chuang et al. 1995: RAC2 directed GAP activity; Amin et al. 2016: no RAC2 directed GAP activity; Bagci et al. 2020: no binding t active RAC2)
ARHGAP17 (Amin et al. 2016: RAC2 directed GAP activity; Bagci et al. 2020: no binding to active RAC2)
ARHGAP21 (Bagci et al. 2020: binding to active RAC2)
ARHGAP32 (Bagci et al. 2020: binding to active RAC2)
ARHGAP39 (Bagci et al. 2020: binding to active RAC2)
ARHGAP42 (Bagci et al. 2020: binding to active RAC2)
BCR (Chuang et al. 1995: RAC2 directed GAP activity; Bagci et al. 2020: no binding to active RAC2)
DEPDC1B (Bagci et al. 2020)
OPHN1 (Amin et al. 2016: RAC2 directed GAP activity; Bagci et al. 2020: no binding to active RAC2)
PIK3R1 (Bagci et al. 2020: binding to active RAC2)
PIK3R2 (Bagci et al. 2020: binding to active RAC2)
RACGAP1 (Amin et al. 2016: RAC2 directed GAP activity; Bagci et al. 2020: no binding to active RAC2)
SYDE1 (Bagci et al. 2020: binding to active RAC2)
The following GAPs do not act on RAC2 or were shown by Bagci et al. 2020 to not bind to active RAC2:
ARAP2 (Bagci et al. 2020)
ARAP3 (Bagci et al. 2020)
ARHGAP5 (Bagci et al. 2020)
ARHGAP12 (Bagci et al. 2020)
ARHGAP29 (Bagci et al. 2020)
ARHGAP31 (Bagci et al. 2020)
DLC1 (Amin et al. 2016)
MYO9A (Bagci et al. 2020)
MYO9B (Bagci et al. 2020)
OCRL (Lichter Konecki et al. 2006; Erdmann et al. 2007; Bagci et al. 2020)
SRGAP2 (Bagci et al. 2020)
STARD8 (Amin et al. 2016)
STARD13 (Amin et al. 2016)
Where:
  RAC2 GAPs = any of ARHGAP1, ARHGAP26, ARHGAP35, ABR, ARHGAP17, ARHGAP21, ARHGAP32, ARHGAP39, ARHGAP42, Bcr, Depdc1B, OPHN1, PIK3R1, PIK3R2, RACGAP1, SYDE1
Evidence (PubMed): 31871319, 7479768, 16777452, 17765681, 27481945

(5) RAC2 GDIs block activation of RAC2
Equation: RAC2:GDP [plasma membrane] + ARHGDIA [cytosol] → ARHGDIA:RAC2:GDP [cytosol]
ARHGDIA, a GDP dissociation inhibitor (GDI) binds to RAC2 and inhibits its activation (Ando et al. 1992). ARHGDIG does not act on RAC2 (Adra et al. 1997).
Where:
  ARHGDIA:RAC2:GDP = complex of RAC2:GDP, ARHGDIA
Evidence (PubMed): 9113980, 1464587

(6) RAC2 translocates to the phagocytic vesicle membrane
Equation: RAC2:GTP [plasma membrane] → RAC2:GTP [phagocytic vesicle membrane]
RAC2 is able to translocate from the plasma membrane compartment to the phagocytic vesicle membrane (Hoppe and Swanson 2004; Ueyama et al. 2005; Faure et al. 2013).
Evidence (PubMed): 23870057, 15169870, 16081809
Next: step 7

(7) RAC2 binds effectors at the phagocytic vesicle membrane
Equation: RAC2:GTP + RAC2 phagosome effectors → RAC2:GTP:RAC2 phagosome effectors
Location: phagocytic vesicle membrane
RAC2 binds to and activates the NOX2 complex and the phagocytic vesicle membrane (Knaus et al. 1991; Kim et al. 2001; Carstanjen et al. 2005).
Where:
  RAC2 phagosome effectors = any of NOX2 complex
  NOX2 complex = complex of p-T233-NCF2, p-6S-NCF1, flavocytochrome b558 catalytic core, p-T154,S315-NCF4
  p-T233-NCF2: with O-phospho-L-threonine at 233
  p-6S-NCF1: with O-phospho-L-serine at 303, O-phospho-L-serine at 304, O-phospho-L-serine at 320, O-phospho-L-serine at 328, O-phospho-L-serine at 345, O-phospho-L-serine at 348
  flavocytochrome b558 catalytic core = complex of CYBB, CYBA
  p-T154,S315-NCF4: with O-phospho-L-threonine at 154, O-phospho-L-serine at 315
  RAC2:GTP:RAC2 phagosome effectors = complex of RAC2:GTP, RAC2 phagosome effectors
Evidence (PubMed): 15814684, 1660188, 11145705

(8) RAC2 translocates to the ER membrane
Equation: RAC2:GTP [plasma membrane] → RAC2:GTP [endoplasmic reticulum membrane]
A portion of RAC2 is known to localize to the endoplasmic reticulum membrane (Michaelson et al. 2001).
Evidence (PubMed): 11149925
Next: step 9

(9) RAC2 binds effectors at the ER membrane
Equation: RAC2:GTP + RAC2 endoplasmic reticulum effectors → RAC2:GTP:RAC2 endoplasmic reticulum effectors
Location: endoplasmic reticulum membrane
Active RAC2 binds the following candidate effectors at the endoplasmic reticulum membrane:
ANKLE2 (Bagci et al. 2020)
EMD (Bagci et al. 2020)
ESYT1 (Bagci et al. 2020)
LBR (Bagci et al. 2020)
LEMD3 (Bagci et al. 2020)
LMAN1 (Bagci et al. 2020)
PGRMC2 (Bagci et al. 2020)
VAPB (Bagci et al. 2020)
VRK2 (Bagci et al. 2020)
Where:
  RAC2 endoplasmic reticulum effectors = any of ANKLE2, EMD, ESYT1, LBR, LEMD3(2-911), LMAN1, PGRMC2, VAPB, VRK2
  RAC2:GTP:RAC2 endoplasmic reticulum effectors = complex of RAC2:GTP, RAC2 endoplasmic reticulum effectors
Evidence (PubMed): 31871319

(10) RAC2 binds effectors at the plasma membrane
Equation: RAC2:GTP [plasma membrane] + RAC2 plasma membrane effectors [cytosol] → RAC2:GTP:RAC2 cytosolic effectors [plasma membrane]
In its GTP bound active form, plasma membrane associated RAC2 binds to the following effectors:
IQGAP1 (Meng et al. 2007)
KIAA0355 (Bagci et al. 2020: interaction tested in detail)
PAK1 (Knaus et al. 1998; Hoppe and Swanson 2004; Carstanjen et al. 2005)
PAK4 (Zhang et al. 2019; Bagci et al. 2020)
PI3K alpha (Bokoch et al. 1996)
PLD2 (Peng et al. 2011)
The following candidate RAC2 effectors have so far only been reported in the high throughput screen by Bagci et al. 2020:
ABI1 (Bagci et al. 2020)
ABI2 (Bagci et al. 2020)
BAIAP2L1 (Bagci et al. 2020)
CAV1 (Bagci et al. 2020)
CDC42 (Bagci et al. 2020)
CDC42EP1 (Bagci et al. 2020)
CDC42EP4 (Bagci et al. 2020)
DEPDC1B (Bagci et al. 2020)
DIAPH3 (Bagci et al. 2020)
DSG2 (Bagci et al. 2020)
EPHA2 (Bagci et al. 2020)
ERBIN (Bagci et al. 2020)
GIT1 (Bagci et al. 2020)
GIT2 (Bagci et al. 2020)
ITGB1 (Bagci et al. 2020)
LAMTOR1 (Bagci et al. 2020)
MCAM (Bagci et al. 2020)
MPP7 (Bagci et al. 2020)
NCKAP1 (Bagci et al. 2020)
NHS (Bagci et al. 2020)
PAK2 (Bagci et al. 2020)
RAB7A (Bagci et al. 2020)
SLITRK5 (Bagci et al. 2020)
STBD1 (Bagci et al. 2020)
STX5 (Bagci et al. 2020)
SWAP70 (Bagci et al. 2020)
TAOK3 (Bagci et al. 2020)
TFRC (Bagci et al. 2020)
TMPO (Bagci et al. 2020)
VAMP3 (Bagci et al. 2020)
VANGL1 (Bagci et al. 2020)
WAVE2 regulatory complex (interacts with subunits CYFIP1 and WASF2) (Bagci et al. 2020)
RAC2 does not bind the following RHO GTPase effectors:
ABL2 (Bagci et al. 2020)
AMIGO2 (Bagci et al. 2020)
ARAP2 (Bagci et al. 2020)
ARFGAP3 (Bagci et al. 2020)
BAIAP2 (Bagci et al. 2020)
BRK1 (Bagci et al. 2020)
DOCK1 (Bagci et al. 2020)
DOCK5 (Bagci et al. 2020)
ELMO2 (Bagci et al. 2020)
FERMT2 (Bagci et al. 2020)
HSPE1 (Bagci et al. 2020)
IL32 (Bagci et al. 2020)
JAG1 (Bagci et al. 2020)
LETM1 (Bagci et al. 2020)
NDUFA5 (Bagci et al. 2020)
NDUFS3 (Bagci et al. 2020)
PLEKHG3 (Bagci et al. 2020)
PLEKHG4 (Bagci et al. 2020)
RAPGEF1 (Bagci et al. 2020)
SHMT2 (Bagci et al. 2020)
SLC1A5 (Bagci et al. 2020)
SLITRK3 (Bagci et al. 2020)
SNAP23 (Bagci et al. 2020)
WAVE1 complex subunit WASF1 (Bagci et al. 2020)
YKT6 (Bagci et al. 2020)
Where:
  RAC2 plasma membrane effectors = any of 2xIQGAP1, GARRE (GARRE1), PAK1 dimer, PAK4, PI3K alpha, PLD2, ABI1, ABI2, BAIAP2L1, CAV1, CDC42, CDC42EP1, CDC42EP4, Depdc1B, DIAPH3 dimer, DSG2, EphA2, ERBIN, GIT1, GIT2, ITGB1, LAMTOR1, MCAM, MPP7, NCKAP1, NHS, PAK2 dimer, RAB7A(1-207), SLITRK5, STBD1, TAOK3, TFRC(1-760), TMPO, VAMP3, VANGL1, WRC2
  2xIQGAP1 = complex of 2 IQGAP1
  PAK1 dimer = complex of 2 PAK1
  PI3K alpha = complex of PIK3CA, PI3K-regulatory subunits
  PI3K-regulatory subunits = any of PIK3R1, PIK3R2, PIK3R3
  DIAPH3 dimer = complex of 2 DIAPH3
  PAK2 dimer = complex of 2 PAK2
  WRC2 = complex of WASF2, BRK1, CYFIP1, NCKAP1, ABI, NCKAP1L
  ABI = any of ABI1, ABI2
  RAC2:GTP:RAC2 cytosolic effectors = complex of RAC2:GTP, RAC2 plasma membrane effectors
Evidence (PubMed): 31871319, 15814684, 21378159, 1660188, 15169870, 8645157, 17269730, 9705280, 31389670, 11145705

Genes (88): ABI1, ABI2, ABR, ANKLE2, ARHGAP1, ARHGAP17, ARHGAP21, ARHGAP26, ARHGAP32, ARHGAP35, ARHGAP39, ARHGAP42, ARHGDIA, ARMCX3, BAIAP2L1, BCR, BRK1, CAV1, CDC42, CDC42EP1, CDC42EP4, CYBA, CYBB, CYFIP1, DEF6, DEPDC1B, DIAPH3, DOCK1, DOCK10, DOCK2, DOCK3, DOCK4, DSG2, EMD, EPHA2, ERBIN, ESYT1, GARRE1, GIT1, GIT2, IQGAP1, ITGB1, LAMTOR1, LBR, LEMD3, LMAN1, MCAM, MCF2, MPP7, MTX1, NCF1, NCF2, NCF4, NCKAP1, NCKAP1L, NHS, OPHN1, PAK1, PAK2, PAK4, PGRMC2, PIK3CA, PIK3R1, PIK3R2, PIK3R3, PLD2, PREX1, RAB7A, RAC2, RACGAP1, SAMM50, SLITRK5, STBD1, SWAP70, SYDE1, TAOK3, TFRC, TIAM1, TMPO, TRIO, VAMP3, VANGL1, VAPB, VAV1, VAV2, VAV3, VRK2, WASF2

Pathway: RAC2 GTPase cycle
Reactome R-HSA-9013404

Parent pathway: RHO GTPase cycle

This pathway catalogues RAC2 guanine nucleotide exchange factors (GEFs), GTPase activator proteins (GAPs), GDP dissociation inhibitors (GDIs) and RAC2 effectors. RAC2 is exclusively expressed in hematopoietic cells (Troeger and Williams 2013). RAC2 is a component of the phagocytic oxidase complex in neutrophils (Troeger and Williams 2013). RAC2 is required for adhesion and mobilization of hematopoietic stem cells and progenitor cells (Troeger and Williams 2013). RAC2 is also needed for adhesion, migration and degranulation of mast cells (Troeger and Williams 2013). Mutations in RAC2 have been found in a small number of patients with primary immunodeficiencies (Gu and Williams 2002; Troeger and Williams 2013; Lougaris et al. 2020).
Evidence (PubMed): 32542921, 12468931, 23850828